Curated chemical-gene interactions, Comparative Toxicogenomics Database
Organism: Oryctolagus cuniculus

Interactions in context:
- Estradiol promotes the reaction [PTGS2 results in increased abundance of the compound] (PMID 18806603)
- PTGS2 results in increased abundance of the compound (PMID 18806603)

Compound: Epoprostenol (MeSH D011464)
